Variant: MCM9 mutation
KEGG variant 254394v1, Homo sapiens
Type: Loss of function
Gene: MCM9  minichromosome maintenance 9 homologous recombination repair factor

## Variations
* mutations; OmimVar: 610098

## Networks
* Interstrand crosslink repair (nt06508)

## Diseases
* Ovarian dysgenesis (H00599)

## References
* Wood-Trageser MA et al. MCM9 mutations are associated with ovarian failure, short stature, and chromosomal instability. Am J Hum Genet 95:754-62 (2014) PMID:25480036
